E3 ubiquitin ligase: Herc2 (HECT and RLD domain containing E3 ubiquitin protein ligase 2)
Species: Mus musculus
Database: UbiBrowser, known E3 ligase substrates
Description: E3 family: Other

Substrates (2):
- Nlrc4 (NLR family, CARD domain containing 4): CONCLUSION: Fendrr can protect against the ubiquitination and degradation of NLRC4 protein through E3 ubiquitin ligase HERC2, thereby accelerating the pyroptosis of microglia.; PMID 33858325
- Xpa (xeroderma pigmentosum, complementation group A): PMID 22199232
